Irani2015 - Genome-scale metabolic model of P.pastoris N-glycosylation (BioModels BIOMD0000001096): Peroxisomal trasnport
Organism: Komagataella pastoris
4 reactions.

1. Pyruvate peroxisomal transport (r1327)
   Pyruvate [peroxisome] → Pyruvate_C3H4O3 [cytosol]

2. NH3 peroxisomal transport (r1328)
   NH3 [peroxisome] → NH3_H3N [cytosol]

3. (S)-Malate peroxisomal transport (r1329)
   (S)-Malate_C4H6O5 [peroxisome] + H+_H [peroxisome] ⇌ (S)-Malate_C4H6O5 [cytosol]

4. Oxaloacetate peroxisomal transport (r1330)
   Oxaloacetate_C4H4O5 [cytosol] + H+_H [peroxisome] ⇌ Oxaloacetate_C4H4O5 [peroxisome]